A compound

## Properties
- Formula: C23H31N3O6
- Exact mass: 445.2213
- Mol weight: 445.5087

The compound described above: AM-toxin I
KEGG compound C16786

## Cross-references
- CAS: 53193-10-5
- PubChem: 96023310
- ChEBI: 80726
- NIKKAJI: J93.411I
